N2b-N2b:*-R:O1b+O3a-O3a+O3a
KEGG reaction class RC03154 (atom-type changes at the reaction centre, the different atoms and the matched atoms)

[Substrate-product pairs]
* Nitrite / Nitroalkane

[Reactions]
* Nitroalkane + H2O + Oxygen <=> Aldehyde + Nitrite + Hydrogen peroxide (R10388)
* Nitroalkane + H2O + Oxygen <=> Ketone + Nitrite + Hydrogen peroxide (R10389)
